Phospholipid metabolism in Haemophilus influenzae (strain PittGG)

Class: Lipid metabolism

Member: Glycerol-3-phosphate acyltransferase, gene plsY (CGSHiGG_04120), UniProt A5UG86, EC 2.3.1.275
  an acyl phosphate + sn-glycerol 3-phosphate = a 1-acyl-sn-glycero-3-phosphate + phosphate [RHEA:34075]
  Location: Cell inner membrane; Multi-pass membrane protein
  Evidence for the pathway: by sequence model
